Automatic matches of the figure's words to Homo sapiens gene names (unchecked): NFKBIA, FOXO3, RELA, ESR2, JUN, TP53
Automatic matches of the figure's words to Mus musculus gene names (unchecked): Nfkbia, am, Foxo3, Rela, Esr2, Jun

Caption: Upstream network analysis of the proteins from endothelial cells exposed to ponatinib and Notch-1 signaling inhibition. Upstream inhibited in HUVECs treated with ponatinib compared to those co-treated with ponatinib and anti-Notch-1 antibody. Panel (A,B), image shows the upstream activation of NF-kappa-B inhibitor alpha (NFKBIA) gene resulting in a z-score of 2.546, and the upstream inhibition of Transforming Growth Factor-Beta1 (TGFB1) gene (A) and Epidermal Growth Factor Receptor (EGFR) gene (B) resulting in a z-score of −6.282 and −4.261, respectively. Blue color key indicates inhibited regulators, while the orange one indicates the activated regulators. The intensity of the color is proportional to the score prediction value. As reported previously, z-scores > 2.0 indicate that a molecule and/or function is activated, whereas z-scores < −2.0 indicate the inhibition of the target.
Paper: Ponatinib Induces Vascular Toxicity through the Notch-1 Signaling Pathway. Rosalinda Madonna, et al. J Clin Med. 2020 Mar;9(3):820. PMC7141219, F3
Pathway figure: Upstream network analysis of the proteins from endothelial cells exposed to ponatinib and Notch-1 signaling inhibition
